Candidate Homo sapiens genes, from OCR of the figure and alias matching: BMP10, TF, TGFB3, GDF2, GDF5, TGFB2, GDF1, TGFB1, BMP8B, BMP15, GDF3, BMP6, BMP4, BMP5, GDF7, BMP7, BMP8A, GDF6, BMP2, BMP3, BMP1

Caption: simplified and unified view of the multi-level cross-talk. TGF-β/BMP communicates with other signals at several levels. Physical interactions between pathway components, both in the cytoplasm and in the nucleus, can lead to protein redistribution and/or post-translational modifications, and eventually changes in target gene expression. Often the ligands themselves, as well as certain extracellular regulators of the ligands, are transcriptional targets of other pathways. All these events are context-dependent.
Paper: Signaling cross-talk between TGF-β/BMP and other pathways. Xing Guo, et al. Cell Res. ;19(1):71-88. PMC3606489, F4
Pathway figure: simplified and unified view of the multi-level cross-talk
